NMRAL1: innate immunity interactions
Curated in InnateDB. Organism: Homo sapiens.

FOXJ1 interacts with NMRAL1 (physical association). two hybrid, PMID 21988832
IKBKE interacts with NMRAL1 (physical association). anti tag coimmunoprecipitation, epithelial cell, embryonic kidney cell line, PMID 24763515; affinity chromatography technology, PMID 24763515
NMRAL1 interacts with TRAF3 (physical association). anti tag coimmunoprecipitation, epithelial cell, embryonic kidney cell line, PMID 24763515; affinity chromatography technology, PMID 24763515
NMRAL1 interacts with UCHL1 (physical association). anti tag coimmunoprecipitation, epithelial cell, embryonic kidney cell line, PMID 24763515; affinity chromatography technology, PMID 24763515
OTUB1 interacts with NMRAL1 (physical association). anti tag coimmunoprecipitation, epithelial cell, embryonic kidney cell line, PMID 24763515; affinity chromatography technology, PMID 24763515
OTUB2 interacts with NMRAL1 (physical association). anti tag coimmunoprecipitation, epithelial cell, embryonic kidney cell line, PMID 24763515; affinity chromatography technology, PMID 24763515